MNXR194646: reaction in the MetaNetX namespace

Reaction: reduced [NADPH--hemoprotein reductase] (MNXM1090405) + O2 (MNXM735438) + 5-methylorsellinate (MNXM748324) = oxidized [NADPH--hemoprotein reductase] (MNXM1090406) + 4,6-dihydroxy-2-(hydroxymethyl)-3-methylbenzoate (MNXM1128683) + H2O (WATER)
Not balanced or not checked.
Compounds:
- reduced [NADPH--hemoprotein reductase] (MNXM1090405; rheaG:11964)
- O2 (MNXM735438; chebi:15379), O2, charge 0, SMILES O=O
- 5-methylorsellinate (MNXM748324; chebi:146172), C9H9O4, charge -1, SMILES CC1=C(C)C(C(=O)[O-])=C(O)C=C1O
- oxidized [NADPH--hemoprotein reductase] (MNXM1090406; rheaG:11965)
- 4,6-dihydroxy-2-(hydroxymethyl)-3-methylbenzoate (MNXM1128683; chebi:167385), C9H9O5, charge -1, SMILES CC1=C(CO)C(C(=O)[O-])=C(O)C=C1O
- H2O (WATER; mnx:WATER), H2O, charge 0, SMILES [H]O[H]

The same reaction in each source database:
- Rhea 66668: 5-methylorsellinate + reduced [NADPH--hemoprotein reductase] + O2 = 4,6-dihydroxy-2-(hydroxymethyl)-3-methylbenzoate + oxidized [NADPH--hemoprotein reductase] + H2O + H(+)
